methylmercuric chloride (part 2 of 2)
Mus musculus, Comparative Toxicogenomics Database, MeSH C004925

- [methylmercuric chloride co-treated with benzyloxycarbonylleucyl-leucyl-leucine aldehyde] results in increased expression of SQSTM1 protein (PMID 37258240)
- methylmercuric chloride promotes the reaction [benzyloxycarbonylleucyl-leucyl-leucine aldehyde results in increased expression of SQSTM1 mRNA] (PMID 37258240)
- pyrazolanthrone inhibits the reaction [methylmercuric chloride results in increased expression of SQSTM1 protein] (PMID 27667695)
- SQSTM1 protein affects the susceptibility to methylmercuric chloride (PMID 37258240)
- U 0126 inhibits the reaction [methylmercuric chloride results in increased expression of SQSTM1 protein] (PMID 27667695)
- [methylmercuric chloride results in increased abundance of Mercury] which affects the localization of TARDBP protein (PMID 30371865)
- 3,9-bis((ethylthio)methyl)-K-252a inhibits the reaction [methylmercuric chloride results in decreased expression of TH mRNA] (PMID 21385734)
- [methylmercuric chloride co-treated with Dietary Fats] results in decreased expression of TJP1 protein (PMID 39921560)
- methylmercuric chloride promotes the reaction [Dietary Fats results in decreased expression of TJP1 mRNA] (PMID 39921560)
- methylmercuric chloride promotes the reaction [Dietary Fats results in decreased expression of TJP1 protein] (PMID 39921560)
- [[lead chloride results in increased abundance of Lead] which co-treated with methylmercuric chloride] results in increased expression of UBA1 protein (PMID 32179164)
- [[lead chloride results in increased abundance of Lead] which co-treated with methylmercuric chloride] results in increased expression of UCHL3 protein (PMID 32179164)
- [methylmercuric chloride co-treated with [sodium arsenite results in increased abundance of Arsenic]] results in increased expression of UCHL3 protein (PMID 32179164)
- Acetylcysteine inhibits the reaction [methylmercuric chloride results in increased expression of XBP1 protein alternative form] (PMID 31330229)

Effects on cell and tissue processes:
- Acetylcysteine inhibits the reaction [methylmercuric chloride results in decreased activation of protein kinase B activity], in Neural Stem Cells, Cell Line, Tumor (PMID 31330229)
- AKT1 protein mutant form inhibits the reaction [methylmercuric chloride results in decreased activation of protein kinase B activity], in Neural Stem Cells, Cell Line, Tumor (PMID 31330229)
- methylmercuric chloride results in decreased activation of protein kinase B activity, in Neural Stem Cells, Cell Line, Tumor (PMID 31330229)
- [Cadmium Chloride co-treated with methylmercuric chloride] results in increased adipose tissue development, in Abdomen (PMID 30629257)
- methylmercuric chloride results in decreased adipose tissue development, in Adipose Tissue, Brown, Adipose Tissue, White (PMID 29850906)
- [DMPK mutant form co-treated with methylmercuric chloride] results in increased apoptotic DNA fragmentation, in Myoblasts, Cell Line (PMID 9694217)
- 6-hydroxy-2,5,7,8-tetramethylchroman-2-carboxylic acid inhibits the reaction [[DMPK mutant form co-treated with methylmercuric chloride] results in increased apoptotic process], in Myoblasts, Cell Line (PMID 9694217)
- Acetylcysteine inhibits the reaction [[DMPK mutant form co-treated with methylmercuric chloride] results in increased apoptotic process], in Myoblasts, Cell Line (PMID 9694217)
- [DMPK mutant form co-treated with methylmercuric chloride] results in increased apoptotic process, in Myoblasts, Cell Line (PMID 9694217)
- [[lead chloride results in increased abundance of Lead] which co-treated with methylmercuric chloride] results in increased apoptotic process, in Hippocampus, Neurons, Cell Line (PMID 32179164)
- [methylmercuric chloride co-treated with [sodium arsenite results in increased abundance of Arsenic]] results in increased apoptotic process, in Hippocampus, Neurons, Cell Line (PMID 32179164)
- [Chloroquine results in decreased autophagosome membrane disassembly] promotes the reaction [methylmercuric chloride results in increased expression of MAP1LC3B protein modified form], in Embryo, Mammalian, Fibroblasts, Cells, Cultured (PMID 27667695)
- [Chloroquine results in decreased autophagosome membrane disassembly] promotes the reaction [methylmercuric chloride results in increased expression of SQSTM1 protein], in Embryo, Mammalian, Fibroblasts, Cells, Cultured (PMID 27667695)
- [Cadmium Chloride co-treated with methylmercuric chloride] results in increased behavioral fear response (PMID 27814245)
- benzyloxycarbonylleucyl-leucyl-leucine aldehyde promotes the reaction [methylmercuric chloride results in decreased cell-abiotic substrate adhesion], in Embryo, Mammalian, Fibroblasts, Cell Line, Transformed (PMID 37258240)
- methylmercuric chloride promotes the reaction [benzyloxycarbonylleucyl-leucyl-leucine aldehyde results in decreased cell-abiotic substrate adhesion], in Embryo, Mammalian, Fibroblasts, Cell Line, Transformed (PMID 37258240)
- methylmercuric chloride results in decreased cell-abiotic substrate adhesion, in Embryo, Mammalian, Fibroblasts, Cell Line, Transformed (PMID 37258240)
- benzyloxycarbonylleucyl-leucyl-leucine aldehyde promotes the reaction [methylmercuric chloride results in increased cell aggregation], in Embryo, Mammalian, Fibroblasts, Cell Line, Transformed (PMID 37258240)
- methylmercuric chloride promotes the reaction [benzyloxycarbonylleucyl-leucyl-leucine aldehyde results in increased cell aggregation], in Embryo, Mammalian, Fibroblasts, Cell Line, Transformed (PMID 37258240)
- methylmercuric chloride results in increased cell aggregation, in Embryo, Mammalian, Fibroblasts, Cell Line, Transformed (PMID 37258240)
- 2,3,4,5-Tetrahydro-7,8-dihydroxy-1-phenyl-1H-3-benzazepine inhibits the reaction [methylmercuric chloride results in increased cell death], in Cerebral Cortex, Neurons, Cells, Cultured (PMID 30075218)
- Acetylcholine promotes the reaction [methylmercuric chloride results in increased cell death], in Cerebral Cortex, Neurons, Cells, Cultured (PMID 30075218)
- Apomorphine inhibits the reaction [methylmercuric chloride results in increased cell death], in Cerebral Cortex, Neurons, Cells, Cultured (PMID 30075218)
- [Docosahexaenoic Acids co-treated with methylmercuric chloride] results in increased cell death, in Embryo, Mammalian, Fibroblasts, Cell Line, Transformed (PMID 30769081)
- Dopamine inhibits the reaction [[methylmercuric chloride co-treated with Dichlorodiphenyl Dichloroethylene co-treated with beta-hexachlorocyclohexane co-treated with Hexachlorobenzene co-treated with 2,2',3',4,4',5-hexachlorobiphenyl co-treated with 2,4,5,2',4',5'-hexachlorobiphenyl] results in increased cell death], in Cerebral Cortex, Neurons, Cells, Cultured (PMID 30075218)
- Dopamine inhibits the reaction [methylmercuric chloride results in increased cell death], in Cerebral Cortex, Neurons, Cells, Cultured (PMID 30075218)
- Eicosapentaenoic Acid inhibits the reaction [[Docosahexaenoic Acids co-treated with methylmercuric chloride] results in increased cell death], in Embryo, Mammalian, Fibroblasts, Cell Line, Transformed (PMID 30769081)
- [methylmercuric chloride co-treated with Dichlorodiphenyl Dichloroethylene co-treated with beta-hexachlorocyclohexane co-treated with Hexachlorobenzene co-treated with 2,2',3',4,4',5-hexachlorobiphenyl co-treated with 2,4,5,2',4',5'-hexachlorobiphenyl] results in increased cell death, in Cerebral Cortex, Neurons, Cells, Cultured (PMID 30075218)
- methylmercuric chloride results in increased cell death, in Cerebral Cortex, Neurons, Cells, Cultured (PMID 30075218)
- Norepinephrine inhibits the reaction [methylmercuric chloride results in increased cell death], in Cerebral Cortex, Neurons, Cells, Cultured (PMID 30075218)
- Serotonin inhibits the reaction [methylmercuric chloride results in increased cell death], in Cerebral Cortex, Neurons, Cells, Cultured (PMID 30075218)
- methylmercuric chloride results in decreased cell population proliferation, in BALB 3T3 Cells (PMID 26159257)
- methylmercuric chloride results in decreased cellular metabolic process, in Myoblasts, Cell Line (PMID 31706035)
- methylmercuric chloride results in decreased cellular metabolic process, in Muscle Cells, Cell Line (PMID 31706035)
- methylmercuric chloride results in decreased cellular metabolic process, in Muscle Fibers, Skeletal, Cell Line (PMID 31706035)
- [methylmercuric chloride co-treated with Dietary Fats] affects cholesterol metabolic process, in Plasma (PMID 39921560)
- [[methylmercuric chloride co-treated with Dietary Fats] affects cholesterol metabolic process] which results in increased abundance of Cholesterol, in Plasma (PMID 39921560)
- methylmercuric chloride results in increased detection of oxidative stress, in Intestines (PMID 39921560)
- [methylmercuric chloride results in increased detection of oxidative stress] which results in increased abundance of Malondialdehyde, in Intestines (PMID 39921560)
- methylmercuric chloride results in increased DNA methylation on cytosine, in Fetus, Cerebral Cortex (PMID 33454822)
- [Cadmium Chloride co-treated with methylmercuric chloride] affects glucose homeostasis, in Blood (PMID 30629257)
- [Cadmium Chloride co-treated with methylmercuric chloride] results in decreased glucose homeostasis, in Serum (PMID 27814245)
- methylmercuric chloride results in decreased glucose homeostasis, in Plasma (PMID 23202902)
- methylmercuric chloride affects glutathione metabolic process, in Cerebellum (PMID 27456245)
- [methylmercuric chloride affects glutathione metabolic process] which results in decreased abundance of Glutathione, in Cerebellum (PMID 27456245)
- methylmercuric chloride results in decreased histone H3 acetylation, in Fetus, Cerebral Cortex (PMID 33454822)
- methylmercuric chloride results in decreased histone H3-K14 acetylation, in Fetus, Cerebral Cortex (PMID 33454822)
- [Dietary Fats co-treated with methylmercuric chloride] affects host-mediated regulation of intestinal microbiota composition, in Intestines (PMID 39921560)
- methylmercuric chloride results in increased host-mediated regulation of intestinal microbiota composition, in Colon (PMID 31175882)
- methylmercuric chloride affects immune response, in Lymph Nodes (PMID 3262595)
- methylmercuric chloride affects insulin secretion, in Plasma (PMID 23202902)
- [Cadmium Chloride co-treated with methylmercuric chloride] results in increased kidney development, in Kidney (PMID 30629257)
- Docosahexaenoic Acids promotes the reaction [methylmercuric chloride results in increased lipid catabolic process], in Embryo, Mammalian, Fibroblasts, Cell Line, Transformed (PMID 30769081)
- methylmercuric chloride results in increased lipid catabolic process, in Plasma (PMID 27178136)
- methylmercuric chloride results in increased lipid catabolic process, in Islets of Langerhans (PMID 27178136)
- methylmercuric chloride results in increased lipid catabolic process, in Embryo, Mammalian, Fibroblasts, Cell Line, Transformed (PMID 30769081)
- [[Cysteine Proteinase Inhibitors co-treated with pepstatin] results in decreased lysosomal protein catabolic process] promotes the reaction [methylmercuric chloride results in increased positive regulation of autophagosome assembly], in Embryo, Mammalian, Fibroblasts, Cells, Cultured (PMID 27667695)
- alpha-Tocopherol inhibits the reaction [methylmercuric chloride results in increased membrane lipid catabolic process], in Liver (PMID 8295846)
- beta Carotene promotes the reaction [methylmercuric chloride results in increased membrane lipid catabolic process], in Liver (PMID 8295846)
- beta Carotene promotes the reaction [methylmercuric chloride results in increased membrane lipid catabolic process], in Kidney (PMID 8295846)
- beta Carotene promotes the reaction [methylmercuric chloride results in increased membrane lipid catabolic process], in Brain (PMID 8295846)
- methylmercuric chloride results in increased membrane lipid catabolic process, in Liver (PMID 8295846)
- methylmercuric chloride results in increased membrane lipid catabolic process, in Kidney (PMID 8295846)
- methylmercuric chloride results in increased membrane lipid catabolic process, in Brain (PMID 8295846)
- methylmercuric chloride results in decreased microglia development, in Cerebral Cortex, Microglia (PMID 31270303)
- methylmercuric chloride results in decreased myotube differentiation, in Myoblasts, Cell Line (PMID 29104120)
- DDIT3 protein promotes the reaction [methylmercuric chloride results in increased negative regulation of cell population proliferation], in Neural Stem Cells, Cell Line, Tumor (PMID 31330229)
- HSP90B1 protein promotes the reaction [methylmercuric chloride results in increased negative regulation of cell population proliferation], in Neural Stem Cells, Cell Line, Tumor (PMID 31330229)
- HSPA5 protein promotes the reaction [methylmercuric chloride results in increased negative regulation of cell population proliferation], in Neural Stem Cells, Cell Line, Tumor (PMID 31330229)
- methylmercuric chloride results in increased negative regulation of cell population proliferation, in Neural Stem Cells, Cell Line, Tumor (PMID 31330229)
- XBP1 protein promotes the reaction [methylmercuric chloride results in increased negative regulation of cell population proliferation], in Neural Stem Cells, Cell Line, Tumor (PMID 31330229)
- methylmercuric chloride results in increased negative regulation of mitochondrial membrane potential, in Cerebral Cortex, Mitochondria (PMID 37967789)
- methylmercuric chloride results in increased negative regulation of neuron differentiation, in Cerebellum, Neural Stem Cells, Cell Line (PMID 29261810)
- methylmercuric chloride results in increased negative regulation of neuron projection development, in Cerebellum, Neural Stem Cells, Cell Line (PMID 29261810)
- methylmercuric chloride affects negative regulation of superoxide dismutase activity, in Brain (PMID 21781743)
- Ascorbic Acid inhibits the reaction [methylmercuric chloride results in decreased neuron projection development], in Cerebral Cortex, Neurons, Cells, Cultured (PMID 30075218)
- methylmercuric chloride results in decreased neuron projection development, in Cerebral Cortex, Neurons, Cells, Cultured (PMID 30075218)
- methylmercuric chloride results in decreased neuron projection development, in Fetus, Cerebral Cortex (PMID 33454822)
- Resveratrol inhibits the reaction [methylmercuric chloride results in decreased neuron projection development], in Cerebral Cortex, Neurons, Cells, Cultured (PMID 30075218)
- [Cadmium Chloride co-treated with methylmercuric chloride] results in increased positive regulation of adipose tissue development, in Abdomen, Subcutaneous Fat (PMID 27814245)
- AKT1 protein mutant form inhibits the reaction [methylmercuric chloride results in increased positive regulation of apoptotic process], in Neural Stem Cells, Cell Line, Tumor (PMID 31330229)
- ATF4 protein promotes the reaction [methylmercuric chloride results in increased positive regulation of apoptotic process], in Hippocampus, Neurons, Cell Line (PMID 37967789)
- DDIT3 protein promotes the reaction [methylmercuric chloride results in increased positive regulation of apoptotic process], in Neural Stem Cells, Cell Line, Tumor (PMID 31330229)
- DDIT3 protein promotes the reaction [methylmercuric chloride results in increased positive regulation of apoptotic process], in Hippocampus, Neurons, Cell Line (PMID 37967789)
- HSP90B1 protein promotes the reaction [methylmercuric chloride results in increased positive regulation of apoptotic process], in Neural Stem Cells, Cell Line, Tumor (PMID 31330229)
- HSPA5 protein promotes the reaction [methylmercuric chloride results in increased positive regulation of apoptotic process], in Neural Stem Cells, Cell Line, Tumor (PMID 31330229)
- methylmercuric chloride results in increased positive regulation of apoptotic process, in Islets of Langerhans (PMID 23202902)
- methylmercuric chloride results in increased positive regulation of apoptotic process, in Hippocampus, Neurons, Cell Line (PMID 37967789)
- XBP1 protein promotes the reaction [methylmercuric chloride results in increased positive regulation of apoptotic process], in Neural Stem Cells, Cell Line, Tumor (PMID 31330229)
- methylmercuric chloride results in increased positive regulation of autophagosome assembly, in Embryo, Mammalian, Fibroblasts, Cells, Cultured (PMID 27667695)
- ATG5 inhibits the reaction [methylmercuric chloride results in increased positive regulation of cell death], in Embryo, Mammalian, Fibroblasts, Cells, Cultured (PMID 27667695)
- methylmercuric chloride results in increased positive regulation of cell death, in Cerebral Cortex, Neural Stem Cells, Cells, Cultured (PMID 25841707)
- methylmercuric chloride results in increased positive regulation of cell death, in Embryo, Mammalian, Fibroblasts, Cells, Cultured (PMID 27667695)
- methylmercuric chloride results in increased positive regulation of cell death, in Kidney (PMID 27720909)
- Acetylcysteine inhibits the reaction [methylmercuric chloride results in increased positive regulation of cysteine-type endopeptidase activity involved in execution phase of apoptosis], in Neural Stem Cells, Cell Line, Tumor (PMID 31330229)
- methylmercuric chloride results in increased positive regulation of cysteine-type endopeptidase activity involved in execution phase of apoptosis, in Neural Stem Cells, Cell Line, Tumor (PMID 31330229)
- ATF4 protein promotes the reaction [methylmercuric chloride results in increased positive regulation of endoplasmic reticulum unfolded protein response], in Hippocampus, Neurons, Cell Line (PMID 37967789)
- DDIT3 protein promotes the reaction [methylmercuric chloride results in increased positive regulation of endoplasmic reticulum unfolded protein response], in Hippocampus, Neurons, Cell Line (PMID 37967789)
- methylmercuric chloride results in increased positive regulation of endoplasmic reticulum unfolded protein response, in Hippocampus, Neurons, Cell Line (PMID 37967789)
- methylmercuric chloride affects positive regulation of glutathione peroxidase activity, in Cerebrum (PMID 27456245)
- methylmercuric chloride results in increased positive regulation of intestinal absorption, in Duodenum (PMID 31175882)
- methylmercuric chloride results in increased positive regulation of intestinal absorption, in Ileum (PMID 31175882)
- [methylmercuric chloride results in increased positive regulation of intestinal absorption] which results in increased uptake of Mercury, in Duodenum (PMID 31175882)
- [methylmercuric chloride results in increased positive regulation of intestinal absorption] which results in increased uptake of Mercury, in Ileum (PMID 31175882)
- Acetylcysteine inhibits the reaction [methylmercuric chloride results in increased positive regulation of neuron apoptotic process], in Neural Stem Cells, Cell Line, Tumor (PMID 31330229)
- methylmercuric chloride results in increased positive regulation of neuron apoptotic process, in Neural Stem Cells, Cell Line, Tumor (PMID 31330229)
- methylmercuric chloride results in increased positive regulation of p38MAPK cascade, in Embryo, Mammalian, Fibroblasts, Cells, Cultured (PMID 27667695)
- Acetylcysteine inhibits the reaction [methylmercuric chloride results in increased positive regulation of reactive oxygen species biosynthetic process], in Neural Stem Cells, Cell Line, Tumor (PMID 31330229)
- methylmercuric chloride results in increased positive regulation of reactive oxygen species biosynthetic process, in Neural Stem Cells, Cell Line, Tumor (PMID 31330229)
- methylmercuric chloride results in increased positive regulation of reactive oxygen species metabolic process, in Islets of Langerhans (PMID 23202902)
- Acetylcysteine inhibits the reaction [methylmercuric chloride results in increased positive regulation of response to endoplasmic reticulum stress], in Neural Stem Cells, Cell Line, Tumor (PMID 31330229)
- AKT1 protein mutant form inhibits the reaction [methylmercuric chloride results in increased positive regulation of response to endoplasmic reticulum stress], in Neural Stem Cells, Cell Line, Tumor (PMID 31330229)
- methylmercuric chloride results in increased positive regulation of response to endoplasmic reticulum stress, in Neural Stem Cells, Cell Line, Tumor (PMID 31330229)
- methylmercuric chloride affects positive regulation of type 2 immune response, in B-Lymphocytes (PMID 9931279)
- methylmercuric chloride results in increased reactive oxygen species biosynthetic process, in Islets of Langerhans (PMID 27178136)
- methylmercuric chloride affects regulation of gastrulation, in Embryoid Bodies, Embryonal Carcinoma Stem Cells (PMID 28184906)
- methylmercuric chloride results in increased response to endoplasmic reticulum stress, in Liver (PMID 33454823)
- methylmercuric chloride results in increased response to endoplasmic reticulum stress, in Somatosensory Cortex (PMID 33454823)
- methylmercuric chloride results in increased response to endoplasmic reticulum stress, in Motor Cortex (PMID 33454823)
- methylmercuric chloride results in increased response to endoplasmic reticulum stress, in Neostriatum (PMID 33454823)
- methylmercuric chloride results in increased response to endoplasmic reticulum stress, in Cerebral Cortex, Neurons (PMID 33454823)
- [methylmercuric chloride results in increased response to endoplasmic reticulum stress] which results in increased splicing of XBP1 mRNA, in Liver (PMID 33454823)
- [methylmercuric chloride results in increased response to endoplasmic reticulum stress] which results in increased splicing of XBP1 mRNA, in Somatosensory Cortex (PMID 33454823)
- [methylmercuric chloride results in increased response to endoplasmic reticulum stress] which results in increased splicing of XBP1 mRNA, in Motor Cortex (PMID 33454823)
- [methylmercuric chloride results in increased response to endoplasmic reticulum stress] which results in increased splicing of XBP1 mRNA, in Neostriatum (PMID 33454823)
- [methylmercuric chloride results in increased response to endoplasmic reticulum stress] which results in increased splicing of XBP1 mRNA, in Cerebral Cortex, Neurons (PMID 33454823)
- [Cadmium Chloride co-treated with methylmercuric chloride] results in decreased response to glucose, in Blood (PMID 30629257)
- methylmercuric chloride results in increased response to oxidative stress, in Myoblasts, Cell Line (PMID 9694217)
- [methylmercuric chloride co-treated with Dietary Fats] affects triglyceride metabolic process, in Plasma (PMID 39921560)
- [[methylmercuric chloride co-treated with Dietary Fats] affects triglyceride metabolic process] which results in increased abundance of Triglycerides, in Plasma (PMID 39921560)
